(2E,6E,10E)-geranylgeranyl monophosphate (cpd23488) in ModelSEED biochemistry

formula C20H33O4P, charge -2, mass 370.0; SMILES CC(C)=CCC/C(C)=C/CC/C(C)=C/CC/C(C)=C/COP(=O)([O-])[O-]; InChIKey VHUBNUSXPIJYSG-QIRCYJPOSA-L

Synonyms: (2E,6E,10E)-geranylgeranyl phosphate; 2,6,10,14-Hexadecatetraen-1-ol, 3,7,11,15-tetramethyl-, 1-dihydrogen phosphate, (2E,6E,10E)-; 2,6,10,14-Hexadecatetraen-1-ol, 3,7,11,15-tetramethyl-, dihydrogen phosphate, (E,E,E)-; GGMP; all-trans-geranyl-geranyl monophosphate; all-trans-geranyl-geranyl-p; geranylgeranyl phosphate; geranylgeranyl-P

MetaCyc CPD-12594; ChEBI 144936

Formed in:
- CTP + Geranylgeraniol <=> H+ + CDP + (2E,6E,10E)-geranylgeranyl monophosphate (rxn22004, EC 2.7.1.-)
- ATP + Geranylgeraniol <=> ADP + H+ + (2E,6E,10E)-geranylgeranyl monophosphate (rxn22779, EC 2.7.1.-)
- GTP + Geranylgeraniol <=> GDP + H+ + (2E,6E,10E)-geranylgeranyl monophosphate (rxn55468)
- UTP + Geranylgeraniol <=> UDP + H+ + (2E,6E,10E)-geranylgeranyl monophosphate (rxn55469)
- H2O + Geranylgeranyl diphosphate => Phosphate + H+ + (2E,6E,10E)-geranylgeranyl monophosphate (rxn56443)
Consumed in:
- CTP + (2E,6E,10E)-geranylgeranyl monophosphate <=> CDP + Geranylgeranyl diphosphate (rxn22003, EC 2.7.4.-)
- H2O + (2E,6E,10E)-geranylgeranyl monophosphate => Phosphate + Geranylgeraniol (rxn56444)